a beta-D-galactosyl-(1->3)-N-acetyl-alpha-D-galactosaminyl derivative + UDP-N-acetyl-alpha-D-glucosamine = a beta-D-galactosyl-(1->3)-[N-acetyl-beta-D-glucosaminyl-(1->6)]-N-acetyl-alpha-D-galactosaminyl derivative + UDP + H(+)
Rhea reaction RHEA:18705

Left side:
- a beta-D-galactosyl-(1->3)-N-acetyl-alpha-D-galactosaminyl derivative [β-D-galactosyl-(1→3)-N-acetyl-α-D-galactosaminide]: CHEBI:133470; formula C14H24NO11R, charge 0; SMILES *O[C@H]1O[C@H](CO)[C@H](O)[C@H](O[C@@H]2O[C@H](CO)[C@H](O)[C@H](O)[C@H]2O)[C@H]1NC(C)=O
- UDP-N-acetyl-alpha-D-glucosamine [UDP-N-acetyl-α-D-glucosamine(2−)]: CHEBI:57705; formula C17H25N3O17P2, charge -2; SMILES CC(=O)N[C@H]1[C@@H](OP(=O)([O-])OP(=O)([O-])OC[C@H]2O[C@@H](n3ccc(=O)[nH]c3=O)[C@H](O)[C@@H]2O)O[C@H](CO)[C@@H](O)[C@@H]1O
Right side:
- a beta-D-galactosyl-(1->3)-[N-acetyl-beta-D-glucosaminyl-(1->6)]-N-acetyl-alpha-D-galactosaminyl derivative [β-D-galactosyl-(1→3)-[N-acetyl-β-D-glucosaminyl-(1→6)]-N-acetyl-α-D-galactosaminide]: CHEBI:139604; formula C22H37N2O16R, charge 0; SMILES *O[C@H]1O[C@H](CO[C@@H]2O[C@H](CO)[C@@H](O)[C@H](O)[C@H]2NC(C)=O)[C@H](O)[C@H](O[C@@H]2O[C@H](CO)[C@H](O)[C@H](O)[C@H]2O)[C@H]1NC(C)=O
- UDP [UDP(3−)]: CHEBI:58223; formula C9H11N2O12P2, charge -3; SMILES O=c1ccn([C@@H]2O[C@H](COP(=O)([O-])OP(=O)([O-])[O-])[C@@H](O)[C@H]2O)c(=O)[nH]1
- H(+) [hydron]: CHEBI:15378; formula H, charge 1; SMILES [H+]
Reaction SMILES (left to right): *O[C@H]1O[C@H](CO)[C@H](O)[C@H](O[C@@H]2O[C@H](CO)[C@H](O)[C@H](O)[C@H]2O)[C@H]1NC(C)=O.CC(=O)N[C@H]1[C@@H](OP(=O)([O-])OP(=O)([O-])OC[C@H]2O[C@@H](N3C=CC(=O)NC3=O)[C@H](O)[C@@H]2O)O[C@H](CO)[C@@H](O)[C@@H]1O>>*O[C@H]1O[C@H](CO[C@]2([H])O[C@H](CO)[C@@H](O)[C@H](O)[C@H]2NC(C)=O)[C@H](O)[C@H](O[C@@H]2O[C@H](CO)[C@H](O)[C@H](O)[C@H]2O)[C@H]1NC(C)=O.O=C1C=CN([C@@H]2O[C@H](COP(=O)([O-])OP(=O)([O-])[O-])[C@@H](O)[C@H]2O)C(=O)N1.[H+]
Status: approved, chemically balanced.
Gene Ontology function: GO:0003829 beta-1,3-galactosyl-O-glycosyl-glycoprotein beta-1,6-N-acetylglucosaminyltransferase activity
Cross-references: KEGG R04575
General form of 2 reaction(s):
- a 3-O-[beta-D-galactosyl-(1->3)-N-acetyl-alpha-D-galactosaminyl]-L-seryl-[protein] + UDP-N-acetyl-alpha-D-glucosamine = 3-O-{beta-D-galactosyl-(1->3)-[N-acetyl-beta-D-glucosaminyl-(1->6)]-N-acetyl-alpha-D-galactosaminyl}-L-seryl-[protein] + UDP + H(+) (RHEA:56212)
- a 3-O-[beta-D-galactosyl-(1->3)-N-acetyl-alpha-D-galactosaminyl]-L-threonyl-[protein] + UDP-N-acetyl-alpha-D-glucosamine = a 3-O-{beta-D-galactosyl-(1->3)-[N-acetyl-beta-D-glucosaminyl-(1->6)]-N-acetyl-alpha-D-galactosaminyl}-L-threonyl-[protein] + UDP + H(+) (RHEA:56216)

Literature: PMID:9915862, PMID:10811884, PMID:6226356, PMID:6449508, PMID:10753916, PMID:6449507
